MNXR182008: p-diphenol oxidase

Reaction: 4 3-benzosemiquinone (MNXM1107387) + 2 H2O (WATER) = 4 resorcinol (MNXM4101) + O2 (MNXM735438)
Mass and charge balanced.
Compounds:
- 3-benzosemiquinone (MNXM1107387; metacycM:CPD-12561), C6H5O2, charge 0, SMILES [O]C1=CC=CC(O)=C1
- H2O (WATER; mnx:WATER), H2O, charge 0, SMILES [H]O[H]
- resorcinol (MNXM4101; chebi:27810), C6H6O2, charge 0, SMILES OC1=CC=CC(O)=C1
- O2 (MNXM735438; chebi:15379), O2, charge 0, SMILES O=O
EC numbers: 1.10.3.2 (laccase)

The same reaction in each source database:
- ModelSEED rxn36754 (p-diphenol oxidase; LACCASE-RXN.c.metaexp.CPD-12561_CPD-623; benzenediol:oxygen oxidoreductase; laccase; urishiol oxidase; urushiol oxidase): O2 + 4 Resorcin = 2 H2O + 4 3-benzosemiquinone
